Pathway figure: SIRT1 deacetylates mitochondrial trifunctional enzyme A subunit to inhibit ubiquitylation and decrease insulin resistance
Paper: SIRT1 deacetylates mitochondrial trifunctional enzyme α subunit to inhibit ubiquitylation and decrease insulin resistance. Yan-Mei Wang, et al. Cell Death Dis. 2020 Oct;11(10):821. PMC7532168, Fig. 7

Caption: SIRT1 activation by 9-PAHSA decreased acetylation and ubiquitylation of MTPα, which inhibited MTPα degradation and activated the insulin signaling pathway.
